Thiazolidines
Rattus norvegicus, Comparative Toxicogenomics Database, MeSH D053778

Interactions in context:
- Thiazolidines analog inhibits the reaction [Carrageenan results in increased expression of IL6 protein] (PMID 24412305)
- Thiazolidines analog inhibits the reaction [Carrageenan results in increased activity of MPO protein] (PMID 24412305)
- Thiazolidines analog inhibits the reaction [Carrageenan results in increased expression of TNF protein] (PMID 24412305)
